MNXR191753: reaction in the MetaNetX namespace

Reaction: cathinone (MNXM3559) + a reduced two electron carrier (MNXM36) = (-)-norephedrine (MNXM738478) + Acceptor (MNXM8975)
Not balanced or not checked.
Compounds:
- cathinone (MNXM3559; chebi:4110), C9H11NO, charge 0, SMILES C[C@H](N)C(=O)C1=CC=CC=C1
- a reduced two electron carrier (MNXM36; metacycM:Donor-H2), H4*, charge 0, SMILES [H][*]([H])([H])[H]
- (-)-norephedrine (MNXM738478; chebi:80680), C9H13NO, charge 0, SMILES C[C@H](N)[C@H](O)C1=CC=CC=C1
- Acceptor (MNXM8975; keggC:C00028)

The same reaction in each source database:
- ModelSEED rxn47966: (-)-Norephedrine + Acceptor = Cathinone + Donor-H2
